hsa-miR-19b-3p
Organism: Homo sapiens
Identifier: MIMAT0000074

Regulation collected from pathway and interaction resources:
- E2F1 (Transcription factor E2F1) induces transcription of hsa-miR-19b-3p [TransmiR; PMID 17135249, 19034270]
- MAX (Protein max) activates (majority of sources) or inhibits hsa-miR-19b-3p [ENCODE, TransmiR; PMID 20080637, 21806958]
- AR (Androgen receptor) induces transcription of hsa-miR-19b-3p [TransmiR; PMID 27501757]
- BMPR1A (Bone morphogenetic protein receptor type-1A) induces transcription of hsa-miR-19b-3p [TransmiR; PMID 24068957]
- CCND1 (G1/S-specific cyclin-D1) induces transcription of hsa-miR-19b-3p [TransmiR; PMID 28090171]
- CEBPB (CCAAT/enhancer-binding protein beta) represses transcription of hsa-miR-19b-3p [TransmiR; PMID 26868909]
- E2F2 (Transcription factor E2F2) induces transcription of hsa-miR-19b-3p [TransmiR; PMID 17135249]
- E2F3 (Transcription factor E2F3) induces transcription of hsa-miR-19b-3p [TransmiR; PMID 17135249]
- ELK1 (ETS domain-containing protein Elk-1) induces transcription of hsa-miR-19b-3p [TransmiR; PMID 26472816]
- ESR1 (Estrogen receptor) induces transcription of hsa-miR-19b-3p [TransmiR; PMID 19706389]
- HES1 (Transcription factor HES-1) induces transcription of hsa-miR-19b-3p [TransmiR; PMID 23998804]
- MITF (Microphthalmia-associated transcription factor) regulates transcription of hsa-miR-19b-3p [TransmiR; PMID 19056895]
- MNT (Max-binding protein MNT) represses transcription of hsa-miR-19b-3p [TransmiR; PMID 21806958]
- MXI1 (Max-interacting protein 1) represses transcription of hsa-miR-19b-3p [ENCODE, TransmiR; PMID 21806958]
- MYCN (N-myc proto-oncogene protein) induces transcription of hsa-miR-19b-3p [TransmiR; PMID 20080637]
- NANOG (Homeobox protein NANOG) induces transcription of hsa-miR-19b-3p [TransmiR; PMID 25392304]
- PIM1 (Serine/threonine-protein kinase pim-1) induces transcription of hsa-miR-19b-3p [TransmiR; PMID 23749113]
- RELA (Transcription factor p65) induces transcription of hsa-miR-19b-3p [TransmiR; PMID 20144951]
- RUNX1 (Runt-related transcription factor 1) represses transcription of hsa-miR-19b-3p [TransmiR; PMID 17589498]
- SMAD3 (SMAD family member 3) induces transcription of hsa-miR-19b-3p [TransmiR; PMID 24378993]
- SOX2 (Transcription factor SOX-2) induces transcription of hsa-miR-19b-3p [TransmiR; PMID 25156079]
- SP1 (Transcription factor Sp1) regulates transcription of hsa-miR-19b-3p [ENCODE, TransmiR; PMID 21806958]
- SPI1 (Transcription factor PU.1) represses transcription of hsa-miR-19b-3p [TransmiR; PMID 21897363]
- SREBF2 (Sterol regulatory element-binding protein 2) induces transcription of hsa-miR-19b-3p [TransmiR; PMID 25550455]
- STAT3 (Signal transducer and activator of transcription 3) induces transcription of hsa-miR-19b-3p [TransmiR; PMID 19390056]
- STAT5A (Signal transducer and activator of transcription 5A) induces transcription of hsa-miR-19b-3p [TransmiR; PMID 22389215]
- TFAP2A (Transcription factor AP-2-alpha) induces transcription of hsa-miR-19b-3p [TransmiR; PMID 24068957]
- TP53 (Cellular tumor antigen p53) represses transcription of hsa-miR-19b-3p [TransmiR; PMID 19696742]